# Precorrin 3B
KEGG compound C06406

[Properties]
- Formula: C43H50N4O17
- Exact mass: 894.3171
- Mol weight: 894.87

[Reactions]
- S-Adenosyl-L-methionine + Precorrin 3B <=> S-Adenosyl-L-homocysteine + Precorrin 4 (R05180, EC 2.1.1.131)
- Precorrin 3A + Oxygen + NADH + H+ <=> Precorrin 3B + NAD+ + H2O (R05217, EC 1.14.13.83)

[Pathways]
- Porphyrin metabolism (map00860)
- Metabolic pathways (map01100)
- Biosynthesis of cofactors (map01240)

[Modules]
- Cobalamin biosynthesis, aerobic, uroporphyrinogen III => precorrin 2 => cobyrinate a,c-diamide (M00925)

[Cross-references]
- PubChem: 8641
- NIKKAJI: J2.767.299J
